Pemt, phosphatidylethanolamine N-methyltransferase (Mus musculus)
============================================================

Lipid-related gene in the LIPID MAPS Proteome Database (LMP002477). Gene ID 18618. UniProt Q61907.

Synonyms: PEAMT; PEMT2; Pempt; Pempt2
Map Location: 11 B1.3 11 37.81 cM
EC Number: 2.1.1.17
Catalytic Activity: S-adenosyl-L-methionine + phosphatidyl-N- dimethylethanolamine = S-adenosyl-L-homocysteine + phosphatidylcholine. {ECO:0000255 PROSITE-ProRule:PRU00931}.
Catalytic Activity: S-adenosyl-L-methionine + phosphatidyl-N- methylethanolamine = S-adenosyl-L-homocysteine + phosphatidyl-N- dimethylethanolamine. {ECO:0000255 PROSITE-ProRule:PRU00931}.
Catalytic Activity: S-adenosyl-L-methionine + phosphatidylethanolamine = S-adenosyl-L-homocysteine + phosphatidyl-N-methylethanolamine. {ECO:0000255 PROSITE- ProRule:PRU00931}.
Function: Catalyzes three sequential methylation reactions of phosphatidylethanolamine (PE) by AdoMet, thereby producing phosphatidylcholine (PC).
Pathway: Phospholipid metabolism; phosphatidylcholine biosynthesis. {ECO:0000255 PROSITE-ProRule:PRU00931}.
Similarity: Belongs to the class VI-like SAM-binding methyltransferase superfamily. PEMT/PEM2 methyltransferase family. {ECO:0000255 PROSITE-ProRule:PRU00931}.
Subcellular Location: Endoplasmic reticulum membrane {ECO:0000305}; Multi-pass membrane protein {ECO:0000305}. Mitochondrion membrane {ECO:0000305}; Multi-pass membrane protein {ECO:0000305}.
Tissue Specificity: Liver.
KEGG pathways: Glycerophospholipid metabolism
Reactome pathways: Synthesis of PC
GO function: phosphatidyl-N-dimethylethanolamine N-methyltransferase activity (IEA); phosphatidyl-N-methylethanolamine N-methyltransferase activity (IEA); phosphatidylethanolamine N-methyltransferase activity (ISS)
GO process: phosphatidylcholine biosynthetic process (ISS)
GO component: endoplasmic reticulum membrane (IDA); integral component of membrane (IEA); mitochondrial envelope (TAS); mitochondrion (IDA)
Domains: Phosphatidyl-N-methylethanolamine/N-methyltransferase; Phospholipid methyltransferase